Pathway: L-proline biosynthesis
Organism: Leishmania donovani

Class: Amino-acid biosynthesis

Sub-pathway: L-glutamate 5-semialdehyde from L-glutamate
Step 1 of 2: Glutamate 5-kinase, gene G5K, UniProt A0A0R6Y3I5, EC 2.7.2.11
  L-glutamate + ATP => L-glutamyl 5-phosphate + ADP [RHEA:14877] PMID:29777624
  Cofactors: Mg(2+)
  Regulation: Inhibited by L-proline as part of a negative feedback loop. Also inhibited by L-proline analogs 3,4-dehydro-L-proline, L-azetidine-2-carboxylic acid and L-4-thiazolidine carboxylic acid.
  Evidence for the pathway: experimental (PMID:29777624)
